Organism: Homo sapiens
Source: CORUM
Cell line: platelet
Purification: cross-linking study; enzyme linked immunosorbent assay
Reference: PMID 4008652

Subunits (1):
- HRG (histidine rich glycoprotein): Histidine-rich glycoprotein

Complex: HRG-PLG-THBS1 complex
On cellular surfaces, such as platelets, the HRG-PLG-THBS1 complex can perform important regulatory functions, both prothrombotic at sites of active fibrin deposition and proteolytic in non-fibrin microenvironments. Since the authors did not specify TSP, we used isoform THBS1.
Synonyms: TSP-HRGP-PLG complex
Functions: positive regulation of plasminogen activation
Drugs: Addition of epsilon-amino-n-caproic acid selectively blocked incorporation of PLG into the complex (PMID: 4008652).
